Purine Biosynthesis in Methanothermobacter marburgensis str. Marburg
Subsystem of Casini2022 - Methanothermobacter marburgensis Marburg (BioModels MODEL2211290003), a genome-scale metabolic model of Methanothermobacter marburgensis str. Marburg. It holds 28 reactions and 24 genes.

1. Phosphopentomutase, EC 5.4.2.7
   Alpha-D-Ribose 1-phosphate <-> Alpha-D-Ribose 5-phosphate  (cytosol)
   Genes: ISG34_00840 or ISG34_00870
   KEGG R01057

2. NudF: ADPribose diphosphatase, EC 3.6.1.13
   ADP-D-ribose, Adenosine diphosphate ribose + water <-> AMP + 2 Intracellular proton, H+_c + Alpha-D-Ribose 5-phosphate  (cytosol)
   Genes: ISG34_08395
   KEGG R01054

3. PurF: Glutamine phosphoribosyldiphosphate amidotransferase, Amidophosphoribosyltransferase, EC 2.4.2.14
   L-Glutamine + water + 5-Phospho-alpha-D-ribose 1-diphosphate <-> L-Glutamate + Diphosphate + 5-Phospho-beta-D-ribosylamine + Intracellular proton, H+_c  (cytosol)
   Genes: ISG34_05075
   KEGG R01072

4. PurE: Phosphoribosylaminoimidazole carboxylase (mutase rxn), EC 5.4.99.18
   5-phosphoribosyl-5-carboxyaminoimidazole, N5-carboxyaminoimidazole ribonucleotide + Intracellular proton, H+_c -> 5-amino-1-(5-phospho-D-ribosyl)imidazole-4-carboxylate  (cytosol)
   Genes: ISG34_08780
   KEGG R07405

5. PurC: Phosphoribosylaminoimidazolesuccinocarboxamide synthase, EC 6.3.2.6
   5-amino-1-(5-phospho-D-ribosyl)imidazole-4-carboxylate + L-Aspartate + ATP -> SAICAR, (S)-2-[5-Amino-1-(5-phospho-D-ribosyl)imidazole-4-carboxamido]succinate + ADP + 2 Intracellular proton, H+_c + Phosphate  (cytosol)
   Genes: ISG34_03090
   KEGG R04591

6. PurB: Adenylosuccinate lyase, EC 4.3.2.2
   SAICAR, (S)-2-[5-Amino-1-(5-phospho-D-ribosyl)imidazole-4-carboxamido]succinate <-> Aicar, 5-Amino-1-(5-Phospho-D-ribosyl)imidazole-4-carboxamide + Fumarate, Fumaric acid  (cytosol)
   Genes: ISG34_00595
   KEGG R04559

7. PurP: 5-formaminoimidazole-4-carboxamide-1-beta-D-ribofuranosyl 5'-monophosphate synthetase, EC 6.3.4.23
   Aicar, 5-Amino-1-(5-Phospho-D-ribosyl)imidazole-4-carboxamide + ATP + formate -> ADP + 5-formamido-1-(5-phospho-D-ribosyl)-imidazole-4-carboxamide + Phosphate  (cytosol)
   Genes: ISG34_07790
   KEGG R06975

8. PurO: IMP cyclohydrolase, EC 3.5.4.10
   5-formamido-1-(5-phospho-D-ribosyl)-imidazole-4-carboxamide -> water + 5'-IMP, ribosylhypoxanthine monophosphate, inosinate, inosine monophosphate  (cytosol)
   Genes: ISG34_06930
   KEGG R01127

9. SurE: 5'-nucleotidase (IMP), EC 3.1.3.5
   water + 5'-IMP, ribosylhypoxanthine monophosphate, inosinate, inosine monophosphate <-> Inosine, hypoxanthine-ribose + Phosphate  (cytosol)
   Genes: ISG34_00110
   KEGG R01126

10. Insosine kinase, EC 2.7.1.73
   ATP + Inosine, hypoxanthine-ribose -> ADP + Intracellular proton, H+_c + 5'-IMP, ribosylhypoxanthine monophosphate, inosinate, inosine monophosphate  (cytosol)
   Genes: ISG34_00635
   KEGG R01131

11. XTP pyrophosphohydrolase, EC 3.6.1.66
   XTP, Xanthosine 5'-triphosphate + water <-> Diphosphate + 2 Intracellular proton, H+_c + XMP, Xanthosine 5'-phosphate  (cytosol)
   Genes: ISG34_00060
   KEGG R02720

12. 2'-Deoxyinosine-5'-triphosphate pyrophosphohydrolase, EC 3.6.1.66
   dITP, 2'-Deoxyinosine-5'-triphosphate, 2'-Deoxyinosine 5'-triphosphate + water <-> 2'-Deoxyinosine 5'-phosphate, dIMP + Diphosphate + 2 Intracellular proton, H+_c  (cytosol)
   Genes: ISG34_00060
   KEGG R03531

13. Inosine 5'-triphosphate pyrophosphohydrolase, EC 3.6.1.66
   water + ITP, Inosine 5'-triphosphate, Inosine triphosphate, Inosine tripolyphosphate <-> Diphosphate + 2 Intracellular proton, H+_c + 5'-IMP, ribosylhypoxanthine monophosphate, inosinate, inosine monophosphate  (cytosol)
   Genes: ISG34_00060
   KEGG R00720

14. Anaerobic ribonucleoside-triphosphate reductase (dadp), EC 1.1.98.6
   formate + ATP + Intracellular proton, H+_c -> carbon dioxide + dATP, 2'-Deoxyadenosine 5'-triphosphate, Deoxyadenosine 5'-triphosphate, Deoxyadenosine triphosphate + water  (cytosol)
   Genes: ISG34_00605
   KEGG R11634

15. Pde1A: 3',5'-cyclic-nucleotide phosphodiesterase, EC 3.1.4.17
   3',5'-Cyclic AMP, Cyclic adenylic acid, Cyclic AMP + water <-> AMP + Intracellular proton, H+_c  (cytosol)
   Genes: ISG34_08085
   KEGG R00191

16. PurD: Phosphoribosylamine---glycine ligase, EC 6.3.4.13
   ATP + Glycine + 5-Phospho-beta-D-ribosylamine -> ADP + N1-(5-Phospho-D-ribosyl)glycinamide, Glycineamideribotide + Intracellular proton, H+_c + Phosphate  (cytosol)
   Genes: ISG34_00160
   KEGG R04144

17. Phosphoribosylglycinamide formyltransferase, GAR transformylase-T, EC 6.3.1.21
   ATP + formate + N1-(5-Phospho-D-ribosyl)glycinamide, Glycineamideribotide -> ADP + N2-Formyl-N1-(5-phospho-D-ribosyl)glycinamide + Intracellular proton, H+_c + Phosphate  (cytosol)
   KEGG R06974

18. PurSLQ: Phosphoribosylformylglycinamidine synthase, (sum), EC 6.3.5.3
   ATP + N2-Formyl-N1-(5-phospho-D-ribosyl)glycinamide + L-Glutamine + water -> ADP + 2-(Formamido)-N1-(5-phospho-D-ribosyl)acetamidine + L-Glutamate + Intracellular proton, H+_c + Phosphate  (cytosol)
   Genes: ISG34_03080 and ISG34_03085 and ISG34_03260
   KEGG R04463

19. PurM: Phosphoribosylaminoimidazole synthase, EC 6.3.3.1
   ATP + 2-(Formamido)-N1-(5-phospho-D-ribosyl)acetamidine -> ADP + 5-amino-1-(5-phospho-D-ribosyl)imidazole + Intracellular proton, H+_c + Phosphate  (cytosol)
   Genes: ISG34_07805
   KEGG R04208

20. PurE: Phosphoribosylaminoimidazole carboxylase (synthase rxn), EC 6.3.4.18
   5-amino-1-(5-phospho-D-ribosyl)imidazole + ATP + Bicarbonate -> 5-phosphoribosyl-5-carboxyaminoimidazole, N5-carboxyaminoimidazole ribonucleotide + ADP + 2 Intracellular proton, H+_c + Phosphate  (cytosol)
   Genes: ISG34_08780
   KEGG R07404

21. Ribonucleoside-diphosphate reductase (GDP), EC 1.17.4.1
   Guanosine 5'-diphosphate + Reduced thioredoxin <-> dGDP, 2'-Deoxyguanosine 5'-diphosphate + water + Oxidized thioredoxin  (cytosol)
   Genes: MTBMA_RS05055 and MTBMA_RS09240
   KEGG R02019

22. Ndk: ATP:dGDP phosphotransferase, EC 2.7.4.6
   ATP + dGDP, 2'-Deoxyguanosine 5'-diphosphate -> ADP + dGTP, 2'-Deoxyguanosine 5'-triphosphate, Deoxyguanosine 5'-triphosphate, Deoxyguanosine triphosphate  (cytosol)
   Genes: ISG34_03520
   KEGG R01857

23. Ribonucleoside-diphosphate reductase (ADP), EC 1.17.4.1
   ADP + Reduced thioredoxin <-> dADP, 2'-Deoxyadenosine 5'-diphosphate + water + Oxidized thioredoxin  (cytosol)
   Genes: MTBMA_RS05055 and MTBMA_RS09240
   KEGG R02017

24. Ndk: ATP:dADP phosphotransferase, EC 2.7.4.6
   ATP + dADP, 2'-Deoxyadenosine 5'-diphosphate -> ADP + dATP, 2'-Deoxyadenosine 5'-triphosphate, Deoxyadenosine 5'-triphosphate, Deoxyadenosine triphosphate  (cytosol)
   Genes: ISG34_03520
   KEGG R01137

25. Adenylate cyclase, EC 4.6.1.1
   ATP -> 3',5'-Cyclic AMP, Cyclic adenylic acid, Cyclic AMP + Diphosphate + Intracellular proton, H+_c  (cytosol)
   Genes: ISG34_01065
   KEGG R00089

26. Ndk: Nucleoside diphosphate kinase ATPIDP, EC 2.7.4.6
   ATP + IDP, inosine diphosphate -> ADP + ITP, Inosine 5'-triphosphate, Inosine triphosphate, Inosine tripolyphosphate  (cytosol)
   Genes: ISG34_03520
   KEGG R00722

27. Ndk: Nucleoside diphosphate kinase ATP_dIDP, EC 2.7.4.6
   ATP + DIDP, deoxyinosine diphosphate -> ADP + dITP, 2'-Deoxyinosine-5'-triphosphate, 2'-Deoxyinosine 5'-triphosphate  (cytosol)
   Genes: ISG34_03520
   KEGG R03530

28. 5'-nucleotidase (dAMP), EC 3.1.3.5
   dAMP, 2'-Deoxyadenosine 5'-phosphate, Deoxyadenylic acid, + water <-> Deoxyadenosine, 2'-Deoxyadenosine + Phosphate  (cytosol)
   Genes: ISG34_00375 or ISG34_00110
   KEGG R02088

Genes: ISG34_00840, ISG34_00870, ISG34_05075, ISG34_00160, ISG34_03080, ISG34_03085, ISG34_03260, ISG34_07805, ISG34_08780, ISG34_03090, ISG34_00595, ISG34_07790, ISG34_06930, ISG34_00110, ISG34_00635, ISG34_00060, ISG34_03520, MTBMA_RS05055, MTBMA_RS09240, ISG34_00605, ISG34_01065, ISG34_08085, ISG34_08395, ISG34_00375